Pathway figure: Smad complexes is a core event in TGFB mediated growth suppression
Paper: NFAT transcription factors, the potion mediating “Dr. Jekill -Mr. Hyde” transformation of the TGFβ pathway in cancer cells. Martin E. Fernandez-Zapico, et al. Cell Cycle. ;9(19):3838-3839. PMC3005288, F1
Text mining of the figure suggests these Homo sapiens genes: NFATC3, SMAD6, ADCY7, TGFB3, NFATC2, SMAD2, TGFB2, SMAD1, SMAD5, NFATC4, EP300, TGFB1, TBP, ADCY1, ADCY9, ADCY4, SMAD3, ADCY6, ADCY2, SMAD7, SMAD9, MYC, SMAD4, ADCY8, ADCY3, ADCY5, NFATC1, ELK1, ADCY10, NFAT5

Caption: A) Transcriptional silencing of c-Myc by Smad complexes is a core event in TGFβ mediated growth suppression. The TGFβ switch to a promoter of cancer cell growth is based on NFAT mediated transcriptional induction of c-Myc. B) TGFβ induces expression and nuclear accumulation of NFAT, which binds to the TIE element of the proximal c-Myc promoter. Upon promoter binding, NFAT stimulates p300-dependent histone acetylation and creates a local chromatin structure permissive for the inducible recruitment of ELK-1, a protein required for maximal activation of c-Myc transcription.
